Gm39335 (MGI:MGI:5622220)
GO-CAM causal activity model. Organism: Mus musculus.

Annotated activities:
- Gm39335 acts causally upstream of or within response to wounding [PMID 24917243]